GINsim logical model, repository ComputationalSystemsBiology/echinodal_notebook: SeaUrchin_Echinodal_07122017_dose_extraLevel_testadmp1_bmpat2


Species
- Nodal_In: levels 0-3; fixed. Nodal now has 2 levels in order to better represent the decreasing in this morphogen between the Ventral zone (where it is produced) and the Ciliary/Dorsal zones (where it difuses).  See Nodal (output)
- Lefty_In: levels 0-1; fixed. Lefty represses Nodal when it is present at low level of expression (in the ciliary region in WT). At high dose of Nodal (Nodal:2 in ventral region after specification), lefty cannot repress it.  See Lefty (output)
- Panda: levels 0-1; fixed. In the early stage, Panda constrains Nodal expression. In a Panda KO, Nodal is expressed everywhere in the early stage.  Haillot E, Molina MD, Lapraz F, Lepage T (2015) The Maternal Maverick/GDF15-like TGF-β Ligand Panda Directs Dorsal-Ventral Axis Formation by Restricting Nodal Expression in the Sea Urchin Embryo. PLOS Biology 13(9): e1002247. https://doi.org/10.1371/journal.pbio.1002247
- Bmp2_4_In: levels 0-2; fixed. See bmp2-4 (output)
- Chordin_In: levels 0-2; fixed. See chordin (output)
- Tolloid_In: levels 0-1; fixed. Tolloid (BMP1). Protease.  Activity required at the dorsal area, but expressed ubiquitously at an early stage. Degrades Chordin which inhibits Alk1/2/3/6 signalling. Represented by a direct positive activation by tolloid onto ALK1/2/3/6, but remember that it acts on Chordin.  Lapraz F, Besnardeau L, Lepage T (2009) Patterning of the Dorsal-Ventral Axis in Echinoderms: Insights into the Evolution of the BMP-Chordin Signaling Network. PLOS Biology 7(11): e1000248. https://doi.org/10.1371/journal.pbio.1000248
- Admp1_In: levels 0-1; fixed. See admp1 (output)
- Admp2_Trans: levels 0-1. ADMP2 is produced by   admp2 is not an input, allowing for simulations where it starts with being present (value 1) and then slowly fades away (tends to 0).
- Wnt_In: levels 0-1; fixed. Wnt is active in the vegetative pole. It induces Admp2 expression through the Frizzled receptor(s).
- Alk4_5_7: levels 0-2. ALK= Activin-like Kinases. Type I receptor of Nodal ligand. Have a serine-threonine kinase activity to activate Smad2-3. ALK function (active/inactive) depends on which from Lefty or Nodal gets the upper hand. WT suppose Lefty > Nodal.  Massagué, J., and Chen, Y.-G. (2000). Controlling TGF-β signaling. Genes & Development 14, 627–644.  #Alk takes a level 1 for expression in WT condition, but can reach a higher level of expression in case of an injection of Nodal #(simulated by overexpression). In this case, Alk is activated regardless of the presence of Lefty nor Panda.
- Smad2_3_4: levels 0-2. SMAD=combination of two homologous proteins SMA+MAD.  Intracellular component that transduce Nodal signalling into the nucleus by being phosphorylated by active Alk receptors. May require several Smad, Co-Smad and Co-factors. Receptor substrate. Transcriptional regulator.  Competes for Smad4 with Smad1/5/8. Massagué, J., and Chen, Y.-G. (2000). Controlling TGF-β signaling. Genes & Development 14, 627–644.  #Smad is activated at level 1 in WT, but can reach a level 2 if the upstream cascade is overexpressed.
- Nodal: levels 0-2. Member of the TGF-beta family. Governs the specification of the Ventral region and activate the expression of the signalling cascade for the Dorsal region (repressed locally but also exported in the Dorsal region).  Molina, M.D., de Crozé, N., Haillot, E., and Lepage, T. (2013). Nodal: Master And Commander Of The Dorsal-Ventral And Left-Right Axes In The Sea Urchin Embryo. Curr. Opin. Genet. Dev. 23, 445–453.
- Bmp2_4: levels 0-2. Member of the TGF-Beta family. Paracrine factor. Highly diffusible. Ligand.  Gilbert, S.F. (2014). Developmental biology (Sunderland, MA, USA: Sinauer Associates, Inc., Publishers).  # Bmp2-4 can takes four different levels in the input : # 0 if inactive # 1 if active at low level (requires admp1 to trigger Alk1_2_3_6) # 2 if active at high level (can trigger Alk1_2_3_6 without the help of admp1) # 3 if extremely activated (by injection of mRNA for example)
- Lefty: levels 0-1. Member of the TGFbeta family. Diffusible (faster than Nodal). Long range Nodal antagonist. Competitive binding to the receptors ActRIIA and ActRIIB. Monomeric. Feedback inhibitor of Nodal signalling. Reaction-diffusion mechanism.  Saijoh, Y., Adachi, H., Sakuma, R., Yeo, C.-Y., Yashiro, K., Watanabe, M., Hashiguchi, H., Mochida, K., Ohishi, S., Kawabata, M., et al. (2000). Left–Right Asymmetric Expression of lefty2 and nodal Is Induced by a Signaling Pathway that Includes the Transcription Factor FAST2. Molecular Cell 5, 35–47.  Sakuma, R., Ohnishi Yi, Y., Meno, C., Fujii, H., Juan, H., Takeuc
- Chordin: levels 0-1. Paracrine factor. Antagonist of BMP. In extracellular space, binds directly to BMP2-4 by cysteine rich modules to prevents its complexing with the receptors. Complexing can be cleaved by metalloprotease Tolloid (Bmp1), freeing Bmp2/4 from Chordin in the dorsal area.  Larraín, J., Bachiller, D., Lu, B., Agius, E., Piccolo, S., and De Robertis, E.M. (2000). BMP-binding modules in chordin: a model for signalling regulation in the extracellular space. Development 127, 821–830.
- Admp1: levels 0-1. ADMP=Anti-Dorsalizing morphogenis protein. Ligand part of the BMP family.  ADMP1 is expressed on the ventral side (activated by Smad2), but repressed on the dorsal side (by Smad1) when signal from Bmp2/4 is sufficient (level 2). Morphogen/expander relationship between E=ADMP1 and M=BMP2/4. See Averbukh et al. (2014) for an example between dpp/pentagon.  In BMP2/4 KO, ADMP1 cannot compensate. ADMP1 overexpression by RNA injection is only temporary. A strong but non-lasting effect is observed on Alk1/2/3/6.  Inna Averbukh, Danny Ben-Zvi, Siddhartha Mishra, Naama Barkai (2014). Scaling morphogen
- Goosecoid: levels 0-1. Organizer gene. Transcriptional repressor. Homeobox gene.  Angerer, L.M., Oleksyn, D.W., Levine, A.M., Li, X., Klein, W.H., and Angerer, R.C. (2001). Sea urchin goosecoid function links fate specification along the animal-vegetal and oral-aboral embryonic axes. Development 128, 4393–4404.  Molina, M.D., de Crozé, N., Haillot, E., and Lepage, T. (2013). Nodal: master and commander of the dorsal–ventral and left–right axes in the sea urchin embryo. Current Opinion in Genetics & Development 23, 445–453.
- FoxA: levels 0-1. FOX=Forkhead Transcription Factor. Important in rendoderm and stomodeum specification.  Oliveri, P., Walton, K.D., Davidson, E.H., and McClay, D.R. (2006). Repression of mesodermal fate by foxa, a key endoderm regulator of the sea urchin embryo. Development 133, 4173–4181.  Tu, Q., Brown, C.T., Davidson, E.H., and Oliveri, P. (2006). Sea urchin Forkhead gene family: phylogeny and embryonic expression. Dev. Biol. 300, 49–62.
- Brachyury: levels 0-1. Transcription factor, T-box type. Acts during mesoderm specification.  Gilbert, S.F. (2014). Developmental biology (Sunderland, MA, USA: Sinauer Associates, Inc., Publishers).
- onecut: symbol Onecut; levels 0-1. Protein containing a cut domain and an homeodomain. Trancriptional regulator. DNA binding by motif recognition.  Nguyen, D.N., Rohrbaugh, M., and Lai, Z. (2000). The Drosophila homolog of Onecut homeodomain proteins is a neural-specific transcriptional activator with a potential role in regulating neural differentiation. Mech. Dev. 97, 57–72.
- FGFA: levels 0-1. Member of the FGF family. FGF= Fibroblast Growth Factors. Paracrine factors regulating cell proliferation and differenciation. Involved in the regulation of the morphogenesis of the skeleton.  Rottinger, E., Saudemont, A., Duboc, V., Besnardeau, L., McClay, D., and Lepage, T. (2007). FGF signals guide migration of mesenchymal cells, control skeletal morphogenesis and regulate gastrulation during sea urchin development. Development 135, 353–365.
- Repressor_R1: levels 0-1. Unknown Repressor. Allow the indirect induction of brachyury and FoxA by the transcriptional repressor goosecoid.  Molina, M.D., de Crozé, N., Haillot, E., and Lepage, T. (2013). Nodal: master and commander of the dorsal–ventral and left–right axes in the sea urchin embryo. Current Opinion in Genetics & Development 23, 445–453.
- Alk1_2_3_6: levels 0-2. ALK= Activin-like Kinases. Type I receptor of BMP ligand like bmp2-4 and amdp1. Have a serine-threonine kinase activity to activate Smad1-8.  ALK function (active/inactive) depends on which from Chordin or bmp2-4 gets the upper hand. WT suppose Chordin > bmp2-4. ADMP1 is not sufficient alone to stimulate it.  Massagué, J., and Chen, Y.-G. (2000). Controlling TGF-β signaling. Genes & Development 14, 627–644.  # Alk is active at level 1 in WT situation, meaning bmp is present at high level or present with admp1. Also, if chordin is present, Alk is activated only of tolloid is degrading chordin.
- Smad1_4_5_8: levels 0-2. SMAD=combination of two homologous proteins SMA+MAD.  Intracellular component that transduce BMP signalling into the nucleus by being phosphorylated by active Alk receptors. May require several Smad, Co-Smad and Co-factors. Receptor substrate. Transcriptional regulator.  Competes for Smad4 with Smad2/3. Massagué, J., and Chen, Y.-G. (2000). Controlling TGF-β signaling. Genes & Development 14, 627–644.  #Smad is activated at level 1 in WT, but can reach a level 2 if the upstream cascade is overexpressed. # Smad1_4_5_8 is activated in WT condition at level 2. In this case, it can activate the to
- Tbx2_3: levels 0-1. Codes for T-box proteins that regulate activity of other genes by binding to specific region of DNA. Transcription factor. Tbx2-3 governs EMT=Epithelial-Mesenchymal Transition.  Gilbert, S.F. (2014). Developmental biology (Sunderland, MA, USA: Sinauer Associates, Inc., Publishers).
- Smad6: levels 0-1. Co-Smad. required by Smads to regulate transcription inside the nucleus.  Massagué, J., and Chen, Y.-G. (2000). Controlling TGF-β signaling. Genes & Development 14, 627–644.
- IrxA: levels 0-1. Cluster of 3 Irx genes. IRX= Iroquoit Gene Family. Encodes homeoproteins. PLays a role in specification of territories and development of patterns. Act via protein-protein interaction  Gómez-Skarmeta, J.L., and Modolell, J. (2002). Iroquois genes: genomic organization and function in vertebrate neural development. Current Opinion in Genetics & Development 12, 403–408.
- Admp2: levels 0-1. ADMP=Anti-Dorsalizing morphogenis protein. Ligand part of the BMP family.  ADMP2 is expressed both in the border ectoderm (following Wnt signalling, propagating to the dorsal area, activating the dorsal pathway) and dorsally in a positive feedback loop down stream of BMP signalling. (Note: This is unusual, ADMP are in general repressed by BMP signalling).  Gaviño, M.A., and Reddien, P.W. (2011). A Bmp/Admp Regulatory Circuit Controls Maintenance and Regeneration of Dorsal-Ventral Polarity in Planarians. Current Biology 21, 294–299.
- Frz: levels 0-1. Frizzled Receptor for Wnt ligands. Activates admp2 gene.
- Glypican5: levels 0-1
- Univin: levels 0-1

Logical rules
- Alk4_5_7: level 2 if Nodal_In:3 and Univin; level 1 if (Nodal_In:1 and not Lefty_In and Univin and not Panda) or (Nodal_In:2 and Univin and not Panda); otherwise 0
   inputs: Nodal_In (regulates), Panda (inhibits), Univin (activates), Lefty_In (inhibits)
- Smad2_3_4: level 2 if Alk4_5_7:2; level 1 if Alk4_5_7:1 and not Smad1_4_5_8 and not Smad6; otherwise 0
   inputs: Alk4_5_7 (regulates), Smad1_4_5_8 (inhibits), Smad6 (inhibits)
- Nodal: level 2 if Smad2_3_4; otherwise 0
   inputs: Smad2_3_4 (activates)
- Bmp2_4: level 2 if Smad2_3_4:2; level 1 if Smad2_3_4:1; otherwise 0
   inputs: Smad2_3_4 (regulates)
- Lefty: level 1 if Smad2_3_4; otherwise 0
   inputs: Smad2_3_4 (activates)
- Chordin: level 1 if Smad2_3_4; otherwise 0
   inputs: Smad2_3_4 (activates)
- Admp1: level 1 if Smad2_3_4 and not Smad1_4_5_8; otherwise 0
   inputs: Smad2_3_4 (activates), Smad1_4_5_8 (inhibits)
- Goosecoid: level 1 if Smad2_3_4; otherwise 0
   inputs: Smad2_3_4 (activates)
- FoxA: level 1 if (FoxA or Brachyury) and not Repressor_R1; otherwise 0
   inputs: Brachyury (activates), Repressor_R1 (inhibits), FoxA (activates)
- Brachyury: level 1 if not Repressor_R1 or FoxA; otherwise 0
   inputs: Repressor_R1 (inhibits), FoxA (activates)
- onecut: level 1 if not (IrxA or Goosecoid or Smad2_3_4); otherwise 0
   inputs: Smad2_3_4 (inhibits), IrxA (inhibits), Goosecoid (inhibits)
- FGFA: level 1 if not Smad2_3_4 and not Smad1_4_5_8:2; otherwise 0
   inputs: Smad2_3_4 (inhibits), Smad1_4_5_8 (inhibits)
- Repressor_R1: level 1 if not Goosecoid; otherwise 0
   inputs: Goosecoid (inhibits)
- Alk1_2_3_6: level 2 if Bmp2_4_In:2 and not Chordin_In:2; level 1 if ((Bmp2_4_In:1 and Admp1_In and not Chordin_In) or (Bmp2_4_In:1 and Admp1_In and Tolloid_In and not Chordin_In:2)) and not Bmp2_4_In:2; level 1 if ((Admp2_Trans and not Chordin_In) or (Admp2_Trans and Tolloid_In and not Chordin_In:2)) and not Bmp2_4_In:2; otherwise 0
   inputs: Admp2_Trans (activates), Bmp2_4_In (regulates), Admp1_In (activates), Tolloid_In (activates), Chordin_In (regulates)
- Smad1_4_5_8: level 2 if (Alk1_2_3_6:2 and not Smad2_3_4:2) or (Alk1_2_3_6:1 and not Smad2_3_4); level 1 if Alk1_2_3_6:2 and Smad2_3_4:2; otherwise 0
   inputs: Smad2_3_4 (regulates), Alk1_2_3_6 (regulates)
- Tbx2_3: level 1 if Smad1_4_5_8:2; otherwise 0
   inputs: Smad1_4_5_8 (activates)
- Smad6: level 1 if Tbx2_3 or Smad1_4_5_8:2; otherwise 0
   inputs: Tbx2_3 (activates), Smad1_4_5_8 (activates)
- IrxA: level 1 if Tbx2_3; otherwise 0
   inputs: Tbx2_3 (activates)
- Admp2: level 1 if Frz or Smad1_4_5_8:2; otherwise 0
   inputs: Smad1_4_5_8 (activates), Frz (activates)
- Frz: level 1 if Wnt_In; otherwise 0
   inputs: Wnt_In (activates)
- Glypican5: level 1 if Smad1_4_5_8:2; otherwise 0
   inputs: Smad1_4_5_8 (activates)
- Univin: level 1 if not Smad1_4_5_8:2; otherwise 0
   inputs: Smad1_4_5_8 (inhibits)